Organism: Homo sapiens

Complexes listed under this subunit:
1. HT_DM_Cluster175: [this subunit], LRRFIP1, LRRFIP2 [Compleat; PMID 22036573]

Subunit: FLII